MNXR110671: zeaxanthin,NADH:oxygen oxidoreductase

Reaction: 2 a reduced ferredoxin [iron-sulfur] cluster + 2 H(+) + all-trans-antheraxanthin + O2 = 2 an oxidized ferredoxin [iron-sulfur] cluster + all-trans-violaxanthin + H2O
Mass and charge balanced.
Compounds:
- a reduced ferredoxin [iron-sulfur] cluster (MNXM169; metacycM:Reduced-ferredoxins), Fe2S2*8, charge 1, SMILES [*][*][Fe+2]1([*][*])[S-2][Fe+3]([*][*])([*][*])[S-2]1
- H(+) (MNXM1; mnx:PROTON), H, charge 1, SMILES [H+]
- all-trans-antheraxanthin (MNXM586; chebi:27867), C40H56O3, charge 0, SMILES CC1=C(/C=C/C(C)=C/C=C/C(C)=C/C=C/C=C(C)/C=C/C=C(C)/C=C/[C@@]23O[C@]2(C)C[C@@H](O)CC3(C)C)C(C)(C)C[C@H](O)C1
- O2 (MNXM735438; chebi:15379), O2, charge 0, SMILES O=O
- an oxidized ferredoxin [iron-sulfur] cluster (MNXM178; metacycM:Oxidized-ferredoxins), Fe2S2*8, charge 2, SMILES [*][*][Fe+3]1([*][*])[S-2][Fe+3]([*][*])([*][*])[S-2]1
- all-trans-violaxanthin (MNXM738452; chebi:35288), C40H56O4, charge 0, SMILES CC(/C=C/C=C(C)/C=C/[C@@]12O[C@]1(C)C[C@@H](O)CC2(C)C)=C\C=C\C=C(C)\C=C\C=C(C)\C=C\[C@@]12O[C@]1(C)C[C@@H](O)CC2(C)C
- H2O (WATER; mnx:WATER), H2O, charge 0, SMILES [H]O[H]
EC numbers: 1.14.15.21 (zeaxanthin epoxidase)

The same reaction in each source database:
- KEGG R06947 (zeaxanthin,NADH:oxygen oxidoreductase): Antheraxanthin + 2 Reduced ferredoxin + 2 H+ + Oxygen <=> Violaxanthin + 2 Oxidized ferredoxin + H2O
- MetaCyc RXN-7979 (Zea-epoxidase; zeaxanthin,NAD(P)H:oxygen oxidoreductase): antheraxanthin + 2 a reduced ferredoxin [iron-sulfur] cluster + 2 H+ + dioxygen => violaxanthin + 2 an oxidized ferredoxin [iron-sulfur] cluster + H2O
